A lipid-related gene of Rattus norvegicus (LIPID MAPS Proteome Database).

Summary: binds prostaglandin estradiol (PGE(2)) and induces cAMP-dependent bone resorption [RGD, Feb 2006]
Function: Receptor for prostaglandin E2 (PGE2). The activity of this receptor is mediated by G(s) proteins that stimulate adenylate cyclase. Has a relaxing effect on smooth muscle. May play an important role in regulating renal hemodynamics, intestinal epithelial transport, adrenal aldosterone secretion, and uterine function.
Ptm: Phosphorylation mediates agonist-mediated desensitization by promoting cytoplasmic retention
Similarity: Belongs to the G-protein coupled receptor 1 family
Subcellular Location: Cell membrane; Multi-pass membrane protein.
Subunit: Interacts with FEM1A
KEGG pathways: Inflammatory mediator regulation of TRP channels; Neuroactive ligand-receptor interaction
Reactome pathways: Class A/1 (Rhodopsin-like receptors); Eicosanoid ligand-binding receptors; G alpha (s) signalling events; GPCR downstream signaling; GPCR ligand binding; Prostanoid ligand receptors; Signaling by GPCR; Signal Transduction
GO function: prostaglandin E receptor activity (ISS)
GO process: adenylate cyclase-modulating G-protein coupled receptor signaling pathway (ISS); bone development (IDA); cellular response to mechanical stimulus (ISS); ERK1 and ERK2 cascade (IDA); JNK cascade (IDA); negative regulation of cytokine secretion (ISS); negative regulation of eosinophil extravasation (ISS); negative regulation of inflammatory response (ISS); negative regulation of integrin activation (ISS); positive regulation of cytokine secretion (ISS); positive regulation of inflammatory response (ISS); regulation of ossification (IEA); regulation of stress fiber assembly (ISS); response to lipopolysaccharide (IEA); T-helper cell differentiation (ISS)
GO component: integral component of membrane (IEA); plasma membrane (IEA)
Domains: G protein-coupled receptor, rhodopsin-like; GPCR, rhodopsin-like, 7TM; Prostaglandin DP receptor; Prostanoid EP4 receptor; Prostanoid receptor

Name of this entry: Ptger4, prostaglandin E receptor 4 (subtype EP4) (Rattus norvegicus).